Organism: Kluyveromyces lactis (strain ATCC 8585 / CBS 2359 / DSM 70799 / NBRC 1267 / NRRL Y-1140 / WM37) (Yeast) (Candida sphaerica)

Sub-pathway: GDP-alpha-D-mannose from alpha-D-mannose 1-phosphate (GTP route)
Step 1 of 1: Mannose-1-phosphate guanyltransferase, gene MPG1 (KLLA0E05379g), UniProt Q70SJ2, EC 2.7.7.13
  alpha-D-mannose 1-phosphate + GTP + H(+) = GDP-alpha-D-mannose + diphosphate [RHEA:15229] PMID:15851102
  Location: Cytoplasm
  Function: Involved in cell wall synthesis where it is required for glycosylation. Involved in cell cycle progression through cell-size checkpoint (By similarity).

Pathway: GDP-alpha-D-mannose biosynthesis (nucleotide-sugar biosynthesis) in Kluyveromyces lactis (strain ATCC 8585 / CBS 2359 / DSM 70799 / NBRC 1267 / NRRL Y-1140 / WM37) (Yeast) (Candida sphaerica).
